CCND3-CDK6 complex

Organism: Homo sapiens

Subunits
G1/S-specific cyclin-D3 (CCND3, UniProt P30281). Regulatory component of the cyclin D3-CDK4 (DC) complex that phosphorylates and inhibits members of the retinoblastoma (RB) protein family including RB1 and regulates the cell-cycle during G(1)/S transition. Phosphorylation of RB1 allows dissociation of the transcription factor E2F from the RB/E2F complex and the subsequent transcription of E2F target genes which are responsible for the progression through the G(1) phase. Hypophosphorylates RB1 in early G(1) phase. Cyclin D-CDK4 complexes are major integrators of various mitogenenic and antimitogenic signals. Also substrate for SMAD3, phosphorylating SMAD3 in a cell-cycle-dependent manner and repressing its transcriptional activity. Component of the ternary complex, cyclin D3/CDK4/CDKN1B, required for nuclear translocation and activity of the cyclin D-CDK4 complex.
Cyclin-dependent kinase 6 (CDK6, UniProt Q00534), EC 2.7.11.22. Serine/threonine-protein kinase involved in the control of the cell cycle and differentiation; promotes G1/S transition. Phosphorylates pRB/RB1 and NPM1. Interacts with D-type G1 cyclins during interphase at G1 to form a pRB/RB1 kinase and controls the entrance into the cell cycle. Involved in initiation and maintenance of cell cycle exit during cell differentiation; prevents cell proliferation and regulates negatively cell differentiation, but is required for the proliferation of specific cell types (e.g. erythroid and hematopoietic cells). Essential for cell proliferation within the dentate gyrus of the hippocampus and the subventricular zone of the lateral ventricles. Required during thymocyte development. Promotes the production of newborn neurons, probably by modulating G1 length. Promotes, at least in astrocytes, changes in patterns of gene expression, changes in the actin cytoskeleton including loss of stress fibers, and enhanced motility during cell differentiation. Prevents myeloid differentiation by interfering with RUNX1 and reducing its transcription transactivation activity, but promotes proliferation of normal myeloid progenitors. Delays senescence. Promotes the proliferation of beta-cells in pancreatic islets of Langerhans. May play a role in the centrosome organization during the cell cycle phases (PubMed:23918663).